Organism: Haemophilus parasuis SH0165
Source: RegPrecise 3
Regulator type: Transcription factor
Regulation mode: repressor (activator)
Size: 2 genes in 2 operons
Method: comparative genomics reconstruction; positions are relative to the first gene's start codon

Regulated operons:
Operon metE
  Site: ATGAAAAATTTTCAT at -136 (score 5.4)
  metE (HAPS_1354): 5-methyltetrahydropteroyltriglutamate--homocysteine methyltransferase (EC 2.1.1.14)
Operon metF
  Sites: TTTAAAAATTTTCAT at -186 (score 4.4); ATAAATTAAATTCAT at -154 (score 5.2)
  metF (HAPS_2275): 5,10-methylenetetrahydrofolate reductase (EC 1.5.1.20)

Regulon: MetR regulon
Biological process: Methionine biosynthesis
Effector: Homocysteine
Regulator family: LysR
Regulator locus tag: HAPS_2191
Regulog: MetR - Pasteurellales
